Equation: malonyl-[ACP] + H(+) = acetyl-[ACP] + CO2
Left side:
- malonyl-[ACP]: GENERIC:9623; reactive part O-(S-malonylpantetheine-4'-phosphoryl)-L-serine residue (CHEBI:78449)
- H(+) [hydron]: CHEBI:15378; formula H, charge 1; SMILES [H+]
Right side:
- acetyl-[ACP]: GENERIC:9621; reactive part O-(S-acetylpantetheine-4'-phosphoryl)-L-serine residue (CHEBI:78446)
- CO2 [carbon dioxide]: CHEBI:16526; formula CO2, charge 0; SMILES O=C=O
Reaction SMILES (left to right): *N[C@@H](COP(=O)([O-])OCC(C)(C)[C@@H](O)C(=O)NCCC(=O)NCCSC(=O)CC(=O)[O-])C(*)=O.[H+]>>*N[C@@H](COP(=O)([O-])OCC(C)(C)[C@@H](O)C(=O)NCCC(=O)NCCSC(C)=O)C(*)=O.O=C=O
Status: approved, chemically balanced.

Enzymes curated in Swiss-Prot (1 proteins, 1 organisms):
- Bacillus subtilis (strain 168): pksF (P40804; experimental; PMID:16757561)

Literature: PMID:8620876, PMID:16757561, PMID:10496981

Enzyme classification: EC 4.1.1.124, malonyl-[acp] decarboxylase; EC 4.1.1.87, malonyl-[malonate decarboxylase] decarboxylase
Cross-references: MetaCyc RXN-9730; KEGG R09482
Rhea entry RHEA:24460.
